Pathway figure: Correlation between inflammasomes and HSCT
Paper: Inflammasomes: potential therapeutic targets in hematopoietic stem cell transplantation. Jieya Luo, et al. Cell Commun Signal. 2024;22(NA). PMC11657697, F3
Candidate Homo sapiens genes, from OCR of the figure and alias matching: APCS, FAS, TH, CD4

Caption: Correlation between inflammasomes and HSCT. A Initially, conditioning regimens lead to extensive tissue damage throughout the body, triggering substantial PAMPs and DAMPs. These molecules activate inflammasomes in APCs and other cell types, amplifying inflammatory signals by enhancing the function of APCs. Additionally, they suppress anti-inflammatory cells and release further DAMPs. Inflammasomes also impact the structural integrity of intestinal cells and regulate the secretion of antimicrobial peptides. B In the second phase, donor T cells are activated after interacting with APCs. Inflammasomes affect the migration and antigen-presenting abilities of APCs. They also regulate T cell responses by promoting the maturation of CD8+ T cells and driving CD4+ T cells towards a pro-inflammatory phenotype, accelerating the progression of GVHD. C During the third phase, effector cells execute their functions through various molecular mechanisms. CD8+ T cells induce cell damage via Fas-Fas ligand (FasL), perforin/granzyme, and TNF pathways. The cytotoxic effect of CD8+ T cells is further enhanced by inflammasomes. Moreover, inflammasomes influence the proliferation and differentiation of CD4+ T cells and regulate the secretion of pro-inflammatory cytokines, contributing to the development of GVHD
